NFX1 (nuclear transcription factor, X-box binding 1)
Signalling relations curated in SPIKE. Organism: Homo sapiens.

Member of: Spliceosomal E Complex (complex); pre-EJC complex (complex)
Interacts with: ZMYND10 (Y2H) [PMID 19690564]; UBE2D2 (Y2H) [PMID 19690564]